# ankyrin repeat and SOCS box protein 7
KEGG ortholog K10329
Symbol: ASB7

Functional classification:
KEGG Orthology (KO) > Brite Hierarchies > Protein families: genetic information processing > Ubiquitin system
Ubiquitin system > Ubiquitin ligases (E3) > Multi subunit Ring-finger type E3 > Cul5 complex > Target recognizing subunit

Genes in model organisms:
Homo sapiens (human): ASB7
Mus musculus (house mouse): Asb7
Rattus norvegicus (rat): Asb7
Danio rerio (zebrafish): asb7

References:
Kohroki J et al. ASB proteins interact with Cullin5 and Rbx2 to form E3 ubiquitin ligase complexes. FEBS Lett 579:6796-802 (2005) doi:10.1016/j.febslet.2005.11.016
